serine protease inhibitor Kazal-type 14
KEGG ortholog K23613
Symbol: SPINK14

Functional classification
KEGG Orthology (KO) > Brite Hierarchies > Protein families: metabolism > Peptidases and inhibitors
Peptidases and inhibitors > Peptidase inhibitors > Family I1: Kazal family

Genes in model organisms
Homo sapiens (human): SPINK14
Mus musculus (house mouse): Spink14

Cross-references
GO: 0004867
